Organism: Homo sapiens
Assembly: Heterodimer

Components:
1. ANXA2 (Annexin A2, UniProt P07355)
2. PCSK9 (Proprotein convertase subtilisin/kexin type 9, UniProt Q8NBP7)

Disease: PCSK9 mutations associated with familial hypercholesterolemia (FH3) are probably gain-of-function mutations which possibly act through the upregulation of LDLR degradation through increased formation of the PCSK9-LDLR complex. Thus sequestering PCSK9 through binding to AnxA2 and forming the PCSK9-AnxA2 complex is expected to lower the levels of circulating LDL.
Evidence: physical interaction evidence used in manual assertion (ECO:0000353); intact:EBI-9258167
References: PMID 18799458, PMID 24808179, PMID 22848640

Complex: ANXA2-PCSK9 complex
Complex Portal accession: CPX-130

The formation of the AnxA2-PCSK9 complex reduces the degradation of the LDLR (low density lipoprotein receptor, P01130), leading to increased clearance of LDLs (low density lipoproteins). The reduced levels of circulating LDLs in plasma could lead to protection from coronary heart disease and premature atherosclorosis. This activity opposes that of a closely related complex the LDLR-PCSK9 complex CPX-128.

Properties: AnxA2 binds to the C-terminal Cys/His-rich domain (CHRD) of PCSK9 and in particular with the tandem repeat modules M1 and M2.

Gene Ontology: negative regulation of receptor internalization (GO:0002091); PCSK9-AnxA2 complex (GO:1990667)